# GABRA5
Organism: Homo sapiens

Complexes listed under this subunit:
GABRA5 x5 [PDB; PDB:8bgi, PDB:8bej, PDB:8bhr, PDB:5ojm, PDB:8bhm, PDB:8bhs, PDB:5o8f, PDB:8bhb]